# cholinesterase
KEGG ortholog K21831
Symbol: choE

Genes in model organisms
* Pseudomonas aeruginosa PAO1: PA4921
